Candidate Homo sapiens genes, from OCR of the figure and alias matching: ATM, ATR, MAX, SMAD4, SMAD3, GSK3B, CDK2, NRG1, SIN3A

Caption: A.Genes with altered expression upon miR-224 stimulation are involved in the cell cycle control. The list of genes identified to be downregulated upon miR-224 stimulation was filtered and input into Ingenuity Pathway Analysis with the purpose of identifying general mechanisms of miR function. Top associated network functions are displayed. B. In-silico analysis identifies p21 as a putative direct target of miR-224. The list of dysregulated genes identified by cDNA arrays (downregulated and upregulated genes are highlighted in green and red, respectively) was overlayed on the list of Targetscan predicted miR-224 targets.
Paper: MicroRNA-224 negatively regulates p21 expression during late neoplastic progression in inflammatory bowel disease. Alexandru V. Olaru, et al. Inflamm Bowel Dis. ;19(3):471-480. PMC4259288, F4
Pathway figure: A.Genes with altered expression upon miR-224 stimulation are involved in the cell cycle control
